The Complex I Integral Membrane Chaperone, TMEM126 (TMEM126) Family (TC 9.B.317)
============================================================

Transporter Classification Database family. Class 9: Incompletely Characterized Transport Systems; subclass 9.B: Putative transport proteins.

The Complex I Integral Membrane Chaperone, TMEM126 (TMEM126) Family Cell stress such as hypoxia elicits adaptive responses on cells. An assembly factor for mitochondrial complex I is transmembrane protein 126B (TMEM126B). Fuhrmann et al. 2018 identified changes in complex I abundance under chronic hypoxia, in association with impaired substrate-specific mitochondrial respiration. Complexome profiling of isolated mitochondria of the human leukemia monocytic cell line THP-1 revealed deficits in complex I assembly. They demonstrated a selective decrease of TMEM126B under chronic hypoxiadue to the proteolytic degradation of TMEM126B.